MNXR104823: Thiamin phosphatase

Reaction: thiamine phosphate (MNXM662) + H2O (WATER) = thiamine (MNXM730135) + phosphate (MNXM9)
Mass and charge balanced.
Compounds:
- thiamine phosphate (MNXM662; chebi:37575), C12H16N4O4PS, charge -1, SMILES CC1=NC(N)=C(C[N+]2=CSC(CCOP(=O)([O-])[O-])=C2C)C=N1
- H2O (WATER; mnx:WATER), H2O, charge 0, SMILES [H]O[H]
- thiamine (MNXM730135; chebi:18385), C12H17N4OS, charge 1, SMILES CC1=NC=C(C[N+]2=CSC(CCO)=C2C)C(N)=N1
- phosphate (MNXM9; chebi:43474), HO4P, charge -2, SMILES [H]OP(=O)([O-])[O-]
EC numbers: 3.1.3.-; 3.1.3.1 (alkaline phosphatase); 3.1.3.100 (thiamine phosphate phosphatase); 3.1.3.2 (acid phosphatase)

The same reaction in each source database:
- BiGG THMP (Thiamin phosphatase): Phosphate + Thiamin = H2O H2O + Thiamin monophosphate
- BiGG THMPe (Thiamin phosphatase extracellular): Phosphate + Thiamin = H2O H2O + Thiamin monophosphate
- BiGG TMPPH_h (Thiamine-phosphate phosphohydrolase): Phosphate + Thiamin = H2O H2O + Thiamin monophosphate
- KEGG R02135 (thiamin monophosphate phosphohydrolase): Thiamin monophosphate + H2O <=> Thiamine + Orthophosphate
- MetaCyc RXNQT-4191 (acid phosphatase; acid monophosphatase; acid nucleoside diphosphate phosphatase; acid phosphohydrolase; acid phosphomonoester hydrolase; acid phosphomonoesterase; glycerophosphatase; orthophosphoric-monoester phosphohydrolase (acid optimum); phosphate-monoester phosphohydrolase (acid optimum); phosphomonoesterase; uteroferrin): thiamine phosphate + H2O => thiamine + phosphate
- Rhea 47948: thiamine phosphate + H2O = thiamine + phosphate
- ModelSEED rxn01539 (thiamin monophosphate phosphohydrolase; (DL)-glycerol-3-phosphatase 2; R02135; acid monophosphatase; acid nucleoside diphosphate phosphatase; acid phosphatase; acid phosphohydrolase; acid phosphomonoester hydrolase; acid phosphomonoesterase; glycerophosphatase; orthophosphoric-monoester phosphohydrolase (acid optimum); phosphate-monoester phosphohydrolase (acid optimum); phosphomonoesterase; thiamin phosphatase; uteroferrin): Phosphate + H+ + Thiamin = H2O + Thiamine phosphate
- ModelSEED rxn30439 (thiamin phosphatase, extracellular; (DL)-glycerol-3-phosphatase 2; THMPe; acid monophosphatase; acid nucleoside diphosphate phosphatase; acid phosphatase; acid phosphohydrolase; acid phosphomonoester hydrolase; acid phosphomonoesterase; glycerophosphatase; orthophosphoric-monoester phosphohydrolase (acid optimum); phosphate-monoester phosphohydrolase (acid optimum); phosphomonoesterase; thiamin monophosphate phosphohydrolase; thiamin phosphatase; uteroferrin): H2O + Thiamine phosphate = Phosphate + H+ + Thiamin
- ModelSEED rxn33098 (RXNQT-4191.d; (DL)-glycerol-3-phosphatase 2; acid monophosphatase; acid nucleoside diphosphate phosphatase; acid phosphatase; acid phosphohydrolase; acid phosphomonoester hydrolase; acid phosphomonoesterase; glycerophosphatase; orthophosphoric-monoester phosphohydrolase (acid optimum); phosphate-monoester phosphohydrolase (acid optimum); phosphomonoesterase; thiamin monophosphate phosphohydrolase; thiamin phosphatase; uteroferrin): H2O + Thiamine phosphate = Phosphate + H+ + Thiamin
- VMH THMP: Water + Thiamin monophosphate => hydrogenphosphate + Thiamin
